Target: FNDC9
Organism: Homo sapiens
Identifier: Q8TBE3
Protein name: Fibronectin type III domain-containing protein 9

Regulation collected from pathway and interaction resources:
1. AR (Androgen receptor) regulates transcription of FNDC9 [HTRIdb; PMID 20610535]

Intercellular roles and location: cell surface, plasma membrane transmembrane, transmembrane, transmembrane predicted